isobutyl alcohol (part 1 of 4)
Homo sapiens, Comparative Toxicogenomics Database, MeSH C040507

Interactions in context:
- [[Gasoline co-treated with isobutyl alcohol] results in increased abundance of [Particulate Matter co-treated with Polycyclic Aromatic Hydrocarbons]] which results in decreased expression of ACAT1 mRNA (PMID 29432896)
- [[Gasoline co-treated with isobutyl alcohol] results in increased abundance of [Particulate Matter co-treated with Polycyclic Aromatic Hydrocarbons]] which results in increased expression of ACSF2 mRNA (PMID 29432896)
- [[Gasoline co-treated with isobutyl alcohol] results in increased abundance of [Particulate Matter co-treated with Polycyclic Aromatic Hydrocarbons]] which results in decreased expression of ACSS2 mRNA (PMID 29432896)
- [[Gasoline co-treated with isobutyl alcohol] results in increased abundance of [Particulate Matter co-treated with Polycyclic Aromatic Hydrocarbons]] which results in increased expression of ADGRG1 mRNA (PMID 29432896)
- [[Gasoline co-treated with isobutyl alcohol] results in increased abundance of [Particulate Matter co-treated with Polycyclic Aromatic Hydrocarbons]] which results in increased expression of ADIRF mRNA (PMID 29432896)
- [[Gasoline co-treated with isobutyl alcohol] results in increased abundance of [Particulate Matter co-treated with Polycyclic Aromatic Hydrocarbons]] which results in decreased expression of ADORA2B mRNA (PMID 29432896)
- [[Gasoline co-treated with isobutyl alcohol] results in increased abundance of [Particulate Matter co-treated with Polycyclic Aromatic Hydrocarbons]] which results in decreased expression of AHNAK2 mRNA (PMID 29432896)
- [[Gasoline co-treated with isobutyl alcohol] results in increased abundance of [Particulate Matter co-treated with Polycyclic Aromatic Hydrocarbons]] which results in increased expression of AKAP12 mRNA (PMID 29432896)
- [[Gasoline co-treated with isobutyl alcohol] results in increased abundance of [Particulate Matter co-treated with Polycyclic Aromatic Hydrocarbons]] which results in increased expression of ALDH1L2 mRNA (PMID 29432896)
- [[Gasoline co-treated with isobutyl alcohol] results in increased abundance of [Particulate Matter co-treated with Polycyclic Aromatic Hydrocarbons]] which results in decreased expression of ALDH7A1 mRNA (PMID 29432896)
- [[Gasoline co-treated with isobutyl alcohol] results in increased abundance of [Particulate Matter co-treated with Polycyclic Aromatic Hydrocarbons]] which results in decreased expression of ALDH9A1 mRNA (PMID 29432896)
- [[Gasoline co-treated with isobutyl alcohol] results in increased abundance of [Particulate Matter co-treated with Polycyclic Aromatic Hydrocarbons]] which results in decreased expression of ALDOC mRNA (PMID 29432896)
- [[Gasoline co-treated with isobutyl alcohol] results in increased abundance of [Particulate Matter co-treated with Polycyclic Aromatic Hydrocarbons]] which results in increased expression of ANGPTL4 mRNA (PMID 29432896)
- [[Gasoline co-treated with isobutyl alcohol] results in increased abundance of [Particulate Matter co-treated with Polycyclic Aromatic Hydrocarbons]] which results in decreased expression of ANXA11 mRNA (PMID 29432896)
- [[Gasoline co-treated with isobutyl alcohol] results in increased abundance of [Particulate Matter co-treated with Polycyclic Aromatic Hydrocarbons]] which results in decreased expression of ANXA2 mRNA (PMID 29432896)
- [[Gasoline co-treated with isobutyl alcohol] results in increased abundance of [Particulate Matter co-treated with Polycyclic Aromatic Hydrocarbons]] which results in increased expression of ANXA8 mRNA (PMID 29432896)
- [[Gasoline co-treated with isobutyl alcohol] results in increased abundance of [Particulate Matter co-treated with Polycyclic Aromatic Hydrocarbons]] which results in decreased expression of AOX1 mRNA (PMID 29432896)
- [[Gasoline co-treated with isobutyl alcohol] results in increased abundance of [Particulate Matter co-treated with Polycyclic Aromatic Hydrocarbons]] which results in decreased expression of AP1B1 mRNA (PMID 29432896)
- [[Gasoline co-treated with isobutyl alcohol] results in increased abundance of [Particulate Matter co-treated with Polycyclic Aromatic Hydrocarbons]] which results in decreased expression of AP1S2 mRNA (PMID 29432896)
- [[Gasoline co-treated with isobutyl alcohol] results in increased abundance of [Particulate Matter co-treated with Polycyclic Aromatic Hydrocarbons]] which results in decreased expression of AP2S1 mRNA (PMID 29432896)
- [[Gasoline co-treated with isobutyl alcohol] results in increased abundance of [Particulate Matter co-treated with Polycyclic Aromatic Hydrocarbons]] which results in increased expression of AP3D1 mRNA (PMID 29432896)
- [[Gasoline co-treated with isobutyl alcohol] results in increased abundance of [Particulate Matter co-treated with Polycyclic Aromatic Hydrocarbons]] which results in decreased expression of APBB3 mRNA (PMID 29432896)
- [[Gasoline co-treated with isobutyl alcohol] results in increased abundance of [Particulate Matter co-treated with Polycyclic Aromatic Hydrocarbons]] which results in decreased expression of ARAP3 mRNA (PMID 29432896)
- [[Gasoline co-treated with isobutyl alcohol] results in increased abundance of [Particulate Matter co-treated with Polycyclic Aromatic Hydrocarbons]] which results in increased expression of ARHGEF16 mRNA (PMID 29432896)
- [[Gasoline co-treated with isobutyl alcohol] results in increased abundance of [Particulate Matter co-treated with Polycyclic Aromatic Hydrocarbons]] which results in decreased expression of ARID5B mRNA (PMID 29432896)
- [[Gasoline co-treated with isobutyl alcohol] results in increased abundance of [Particulate Matter co-treated with Polycyclic Aromatic Hydrocarbons]] which results in decreased expression of ARL4A mRNA (PMID 29432896)
- [[Gasoline co-treated with isobutyl alcohol] results in increased abundance of [Particulate Matter co-treated with Polycyclic Aromatic Hydrocarbons]] which results in decreased expression of ARL5A mRNA (PMID 29432896)
- [[Gasoline co-treated with isobutyl alcohol] results in increased abundance of [Particulate Matter co-treated with Polycyclic Aromatic Hydrocarbons]] which results in decreased expression of ATP5F1EP2 mRNA (PMID 29432896)
- [[Gasoline co-treated with isobutyl alcohol] results in increased abundance of [Particulate Matter co-treated with Polycyclic Aromatic Hydrocarbons]] which results in decreased expression of ATP5MG mRNA (PMID 29432896)
- [[Gasoline co-treated with isobutyl alcohol] results in increased abundance of [Particulate Matter co-treated with Polycyclic Aromatic Hydrocarbons]] which results in decreased expression of ATP5PF mRNA (PMID 29432896)
- [[Gasoline co-treated with isobutyl alcohol] results in increased abundance of [Particulate Matter co-treated with Polycyclic Aromatic Hydrocarbons]] which results in increased expression of ATP6V0B mRNA (PMID 29432896)
- [[Gasoline co-treated with isobutyl alcohol] results in increased abundance of [Particulate Matter co-treated with Polycyclic Aromatic Hydrocarbons]] which results in decreased expression of ATP6V0E1 mRNA (PMID 29432896)
- [[Gasoline co-treated with isobutyl alcohol] results in increased abundance of [Particulate Matter co-treated with Polycyclic Aromatic Hydrocarbons]] which results in decreased expression of ATP8B2 mRNA (PMID 29432896)
- [[Gasoline co-treated with isobutyl alcohol] results in increased abundance of [Particulate Matter co-treated with Polycyclic Aromatic Hydrocarbons]] which results in increased expression of ATP9A mRNA (PMID 29432896)
- [[Gasoline co-treated with isobutyl alcohol] results in increased abundance of [Particulate Matter co-treated with Polycyclic Aromatic Hydrocarbons]] which results in increased expression of B4GALT5 mRNA (PMID 29432896)
- [[Gasoline co-treated with isobutyl alcohol] results in increased abundance of [Particulate Matter co-treated with Polycyclic Aromatic Hydrocarbons]] which results in decreased expression of BCAR3 mRNA (PMID 29432896)
- [[Gasoline co-treated with isobutyl alcohol] results in increased abundance of [Particulate Matter co-treated with Polycyclic Aromatic Hydrocarbons]] which results in decreased expression of BCKDK mRNA (PMID 29432896)
- [[Gasoline co-treated with isobutyl alcohol] results in increased abundance of [Particulate Matter co-treated with Polycyclic Aromatic Hydrocarbons]] which results in decreased expression of BEX1 mRNA (PMID 29432896)
- [[Gasoline co-treated with isobutyl alcohol] results in increased abundance of [Particulate Matter co-treated with Polycyclic Aromatic Hydrocarbons]] which results in decreased expression of BHLHE40 mRNA (PMID 29432896)
- [[Gasoline co-treated with isobutyl alcohol] results in increased abundance of [Particulate Matter co-treated with Polycyclic Aromatic Hydrocarbons]] which results in increased expression of BIK mRNA (PMID 29432896)
- [[Gasoline co-treated with isobutyl alcohol] results in increased abundance of [Particulate Matter co-treated with Polycyclic Aromatic Hydrocarbons]] which results in decreased expression of BNIP3 mRNA (PMID 29432896)
- [[Gasoline co-treated with isobutyl alcohol] results in increased abundance of [Particulate Matter co-treated with Polycyclic Aromatic Hydrocarbons]] which results in decreased expression of C8ORF88 mRNA (PMID 29432896)
- [[Gasoline co-treated with isobutyl alcohol] results in increased abundance of [Particulate Matter co-treated with Polycyclic Aromatic Hydrocarbons]] which results in decreased expression of CACYBP mRNA (PMID 29432896)
- [[Gasoline co-treated with isobutyl alcohol] results in increased abundance of [Particulate Matter co-treated with Polycyclic Aromatic Hydrocarbons]] which results in increased expression of CARD10 mRNA (PMID 29432896)
- [[Gasoline co-treated with isobutyl alcohol] results in increased abundance of [Particulate Matter co-treated with Polycyclic Aromatic Hydrocarbons]] which results in decreased expression of CASP2 mRNA (PMID 29432896)
- [[Gasoline co-treated with isobutyl alcohol] results in increased abundance of [Particulate Matter co-treated with Polycyclic Aromatic Hydrocarbons]] which results in increased expression of CAV2 mRNA (PMID 29432896)
- [[Gasoline co-treated with isobutyl alcohol] results in increased abundance of [Particulate Matter co-treated with Polycyclic Aromatic Hydrocarbons]] which results in decreased expression of CCDC12 mRNA (PMID 29432896)
- [[Gasoline co-treated with isobutyl alcohol] results in increased abundance of [Particulate Matter co-treated with Polycyclic Aromatic Hydrocarbons]] which results in decreased expression of CCDC56 mRNA (PMID 29432896)
- [[Gasoline co-treated with isobutyl alcohol] results in increased abundance of [Particulate Matter co-treated with Polycyclic Aromatic Hydrocarbons]] which results in decreased expression of CCDC92 mRNA (PMID 29432896)
- [[Gasoline co-treated with isobutyl alcohol] results in increased abundance of [Particulate Matter co-treated with Polycyclic Aromatic Hydrocarbons]] which results in decreased expression of CCDC93 mRNA (PMID 29432896)
- [[Gasoline co-treated with isobutyl alcohol] results in increased abundance of [Particulate Matter co-treated with Polycyclic Aromatic Hydrocarbons]] which results in decreased expression of CCN2 mRNA (PMID 29432896)
- [[Gasoline co-treated with isobutyl alcohol] results in increased abundance of [Particulate Matter co-treated with Polycyclic Aromatic Hydrocarbons]] which results in increased expression of CCND2 mRNA (PMID 29432896)
- [[Gasoline co-treated with isobutyl alcohol] results in increased abundance of [Particulate Matter co-treated with Polycyclic Aromatic Hydrocarbons]] which results in decreased expression of CD24 mRNA (PMID 29432896)
- [[Gasoline co-treated with isobutyl alcohol] results in increased abundance of [Particulate Matter co-treated with Polycyclic Aromatic Hydrocarbons]] which results in increased expression of CD63 mRNA (PMID 29432896)
- [[Gasoline co-treated with isobutyl alcohol] results in increased abundance of [Particulate Matter co-treated with Polycyclic Aromatic Hydrocarbons]] which results in decreased expression of CD99L2 mRNA (PMID 29432896)
- [[Gasoline co-treated with isobutyl alcohol] results in increased abundance of [Particulate Matter co-treated with Polycyclic Aromatic Hydrocarbons]] which results in decreased expression of CDC20 mRNA (PMID 29432896)
- [[Gasoline co-treated with isobutyl alcohol] results in increased abundance of [Particulate Matter co-treated with Polycyclic Aromatic Hydrocarbons]] which affects the expression of CDH1 mRNA (PMID 29432896)
- [[Gasoline co-treated with isobutyl alcohol] results in increased abundance of [Particulate Matter co-treated with Polycyclic Aromatic Hydrocarbons]] which results in increased expression of CDH1 mRNA (PMID 29432896)
- [[Gasoline co-treated with isobutyl alcohol] results in increased abundance of [Particulate Matter co-treated with Polycyclic Aromatic Hydrocarbons]] which results in increased expression of CDH3 mRNA (PMID 29432896)
- [[Gasoline co-treated with isobutyl alcohol] results in increased abundance of [Particulate Matter co-treated with Polycyclic Aromatic Hydrocarbons]] which results in increased expression of CDKN1A mRNA (PMID 29432896)
- [[Gasoline co-treated with isobutyl alcohol] results in increased abundance of [Particulate Matter co-treated with Polycyclic Aromatic Hydrocarbons]] which results in decreased expression of CENPA mRNA (PMID 29432896)
- [[Gasoline co-treated with isobutyl alcohol] results in increased abundance of [Particulate Matter co-treated with Polycyclic Aromatic Hydrocarbons]] which results in decreased expression of CENPF mRNA (PMID 29432896)
- [[Gasoline co-treated with isobutyl alcohol] results in increased abundance of [Particulate Matter co-treated with Polycyclic Aromatic Hydrocarbons]] which results in decreased expression of CEP192 mRNA (PMID 29432896)
- [[Gasoline co-treated with isobutyl alcohol] results in increased abundance of [Particulate Matter co-treated with Polycyclic Aromatic Hydrocarbons]] which results in increased expression of CFAP251 mRNA (PMID 29432896)
- [[Gasoline co-treated with isobutyl alcohol] results in increased abundance of [Particulate Matter co-treated with Polycyclic Aromatic Hydrocarbons]] which results in increased expression of CHCHD2P6 mRNA (PMID 29432896)
- [[Gasoline co-treated with isobutyl alcohol] results in increased abundance of [Particulate Matter co-treated with Polycyclic Aromatic Hydrocarbons]] which results in decreased expression of CHD9 mRNA (PMID 29432896)
- isobutyl alcohol affects the reaction [Acetylcholine promotes the reaction [[CHRNA2 protein binds to CHRNB4 protein] which results in increased transport of Barium]] (PMID 11821649)
- [[Gasoline co-treated with isobutyl alcohol] results in increased abundance of [Particulate Matter co-treated with Polycyclic Aromatic Hydrocarbons]] which results in decreased expression of CHTOP mRNA (PMID 29432896)
- [[Gasoline co-treated with isobutyl alcohol] results in increased abundance of [Particulate Matter co-treated with Polycyclic Aromatic Hydrocarbons]] which results in increased expression of CITED4 mRNA (PMID 29432896)
- [[Gasoline co-treated with isobutyl alcohol] results in increased abundance of [Particulate Matter co-treated with Polycyclic Aromatic Hydrocarbons]] which results in decreased expression of CKLF mRNA (PMID 29432896)
- [[Gasoline co-treated with isobutyl alcohol] results in increased abundance of [Particulate Matter co-treated with Polycyclic Aromatic Hydrocarbons]] which results in decreased expression of CKS2 mRNA (PMID 29432896)
- [[Gasoline co-treated with isobutyl alcohol] results in increased abundance of [Particulate Matter co-treated with Polycyclic Aromatic Hydrocarbons]] which results in decreased expression of CLCN6 mRNA (PMID 29432896)
- [[Gasoline co-treated with isobutyl alcohol] results in increased abundance of [Particulate Matter co-treated with Polycyclic Aromatic Hydrocarbons]] which results in increased expression of CLDN1 mRNA (PMID 29432896)
- [[Gasoline co-treated with isobutyl alcohol] results in increased abundance of [Particulate Matter co-treated with Polycyclic Aromatic Hydrocarbons]] which results in decreased expression of CNN2 mRNA (PMID 29432896)
- [[Gasoline co-treated with isobutyl alcohol] results in increased abundance of [Particulate Matter co-treated with Polycyclic Aromatic Hydrocarbons]] which results in decreased expression of CNPY4 mRNA (PMID 29432896)
- [[Gasoline co-treated with isobutyl alcohol] results in increased abundance of [Particulate Matter co-treated with Polycyclic Aromatic Hydrocarbons]] which results in decreased expression of COMMD1 mRNA (PMID 29432896)
- [[Gasoline co-treated with isobutyl alcohol] results in increased abundance of [Particulate Matter co-treated with Polycyclic Aromatic Hydrocarbons]] which results in decreased expression of COQ3 mRNA (PMID 29432896)
- [[Gasoline co-treated with isobutyl alcohol] results in increased abundance of [Particulate Matter co-treated with Polycyclic Aromatic Hydrocarbons]] which results in decreased expression of COQ5 mRNA (PMID 29432896)
- [[Gasoline co-treated with isobutyl alcohol] results in increased abundance of [Particulate Matter co-treated with Polycyclic Aromatic Hydrocarbons]] which results in increased expression of COTL1 mRNA (PMID 29432896)
- [[Gasoline co-treated with isobutyl alcohol] results in increased abundance of [Particulate Matter co-treated with Polycyclic Aromatic Hydrocarbons]] which results in decreased expression of COX16 mRNA (PMID 29432896)
- [[Gasoline co-treated with isobutyl alcohol] results in increased abundance of [Particulate Matter co-treated with Polycyclic Aromatic Hydrocarbons]] which results in decreased expression of COX7C mRNA (PMID 29432896)
- [[Gasoline co-treated with isobutyl alcohol] results in increased abundance of [Particulate Matter co-treated with Polycyclic Aromatic Hydrocarbons]] which results in decreased expression of CPA4 mRNA (PMID 29432896)
- [[Gasoline co-treated with isobutyl alcohol] results in increased abundance of [Particulate Matter co-treated with Polycyclic Aromatic Hydrocarbons]] which results in decreased expression of CPD mRNA (PMID 29432896)
- [[Gasoline co-treated with isobutyl alcohol] results in increased abundance of [Particulate Matter co-treated with Polycyclic Aromatic Hydrocarbons]] which results in decreased expression of CREB3L2 mRNA (PMID 29432896)
- [[Gasoline co-treated with isobutyl alcohol] results in increased abundance of [Particulate Matter co-treated with Polycyclic Aromatic Hydrocarbons]] which results in decreased expression of CRIPT mRNA (PMID 29432896)
- [[Gasoline co-treated with isobutyl alcohol] results in increased abundance of [Particulate Matter co-treated with Polycyclic Aromatic Hydrocarbons]] which results in increased expression of CRISPLD2 mRNA (PMID 29432896)
- [[Gasoline co-treated with isobutyl alcohol] results in increased abundance of [Particulate Matter co-treated with Polycyclic Aromatic Hydrocarbons]] which results in increased expression of CSK mRNA (PMID 29432896)
- [[Gasoline co-treated with isobutyl alcohol] results in increased abundance of [Particulate Matter co-treated with Polycyclic Aromatic Hydrocarbons]] which results in increased expression of CSNK1E mRNA (PMID 29432896)
- [[Gasoline co-treated with isobutyl alcohol] results in increased abundance of [Particulate Matter co-treated with Polycyclic Aromatic Hydrocarbons]] which results in increased expression of CUL1 mRNA (PMID 29432896)
- [[Gasoline co-treated with isobutyl alcohol] results in increased abundance of [Particulate Matter co-treated with Polycyclic Aromatic Hydrocarbons]] which results in decreased expression of CUTA mRNA (PMID 29432896)
- [[Gasoline co-treated with isobutyl alcohol] results in increased abundance of [Particulate Matter co-treated with Polycyclic Aromatic Hydrocarbons]] which results in decreased expression of CWC15 mRNA (PMID 29432896)
- [[Gasoline co-treated with isobutyl alcohol] results in increased abundance of [Particulate Matter co-treated with Polycyclic Aromatic Hydrocarbons]] which results in increased expression of CXXC5 mRNA (PMID 29432896)
- [[Gasoline co-treated with isobutyl alcohol] results in increased abundance of [Particulate Matter co-treated with Polycyclic Aromatic Hydrocarbons]] which results in increased expression of CYBA mRNA (PMID 29432896)
- [[Gasoline co-treated with isobutyl alcohol] results in increased abundance of [Particulate Matter co-treated with Polycyclic Aromatic Hydrocarbons]] which results in increased expression of CYGB mRNA (PMID 29432896)
- [[Gasoline co-treated with isobutyl alcohol] results in increased abundance of [Particulate Matter co-treated with Polycyclic Aromatic Hydrocarbons]] which results in increased expression of CYP1A1 mRNA (PMID 29432896)
- [[Gasoline co-treated with isobutyl alcohol] results in increased abundance of [Particulate Matter co-treated with Polycyclic Aromatic Hydrocarbons]] which results in decreased expression of CYP4X1 mRNA (PMID 29432896)
- [[Gasoline co-treated with isobutyl alcohol] results in increased abundance of [Particulate Matter co-treated with Polycyclic Aromatic Hydrocarbons]] which results in increased expression of CYSRT1 mRNA (PMID 29432896)
- [[Gasoline co-treated with isobutyl alcohol] results in increased abundance of [Particulate Matter co-treated with Polycyclic Aromatic Hydrocarbons]] which results in increased expression of DAPK3 mRNA (PMID 29432896)
- [[Gasoline co-treated with isobutyl alcohol] results in increased abundance of [Particulate Matter co-treated with Polycyclic Aromatic Hydrocarbons]] which results in decreased expression of DBI mRNA (PMID 29432896)
- [[Gasoline co-treated with isobutyl alcohol] results in increased abundance of [Particulate Matter co-treated with Polycyclic Aromatic Hydrocarbons]] which results in decreased expression of DBT mRNA (PMID 29432896)
- [[Gasoline co-treated with isobutyl alcohol] results in increased abundance of [Particulate Matter co-treated with Polycyclic Aromatic Hydrocarbons]] which results in increased expression of DCAF15 mRNA (PMID 29432896)
- [[Gasoline co-treated with isobutyl alcohol] results in increased abundance of [Particulate Matter co-treated with Polycyclic Aromatic Hydrocarbons]] which results in decreased expression of DCBLD2 mRNA (PMID 29432896)
- [[Gasoline co-treated with isobutyl alcohol] results in increased abundance of [Particulate Matter co-treated with Polycyclic Aromatic Hydrocarbons]] which results in decreased expression of DCP2 mRNA (PMID 29432896)
- [[Gasoline co-treated with isobutyl alcohol] results in increased abundance of [Particulate Matter co-treated with Polycyclic Aromatic Hydrocarbons]] which results in decreased expression of DCTN5 mRNA (PMID 29432896)
- [[Gasoline co-treated with isobutyl alcohol] results in increased abundance of [Particulate Matter co-treated with Polycyclic Aromatic Hydrocarbons]] which results in decreased expression of DDIT4 mRNA (PMID 29432896)
- [[Gasoline co-treated with isobutyl alcohol] results in increased abundance of [Particulate Matter co-treated with Polycyclic Aromatic Hydrocarbons]] which results in increased expression of DDR1 mRNA (PMID 29432896)
- [[Gasoline co-treated with isobutyl alcohol] results in increased abundance of [Particulate Matter co-treated with Polycyclic Aromatic Hydrocarbons]] which results in decreased expression of DECR2 mRNA (PMID 29432896)
- [[Gasoline co-treated with isobutyl alcohol] results in increased abundance of [Particulate Matter co-treated with Polycyclic Aromatic Hydrocarbons]] which results in decreased expression of DENND1A mRNA (PMID 29432896)
- [[Gasoline co-treated with isobutyl alcohol] results in increased abundance of [Particulate Matter co-treated with Polycyclic Aromatic Hydrocarbons]] which results in increased expression of DKK1 mRNA (PMID 29432896)
- [[Gasoline co-treated with isobutyl alcohol] results in increased abundance of [Particulate Matter co-treated with Polycyclic Aromatic Hydrocarbons]] which results in decreased expression of DLEU1 mRNA (PMID 29432896)
